Lymphocryptovirus virion egress protein UL7
KEGG ortholog K19453
Symbol: BBRF2

Pathways
Epstein-Barr virus infection (map05169)

Functional classification
KEGG Orthology (KO) > Brite Hierarchies > Viral protein families > Viral proteins
Viral proteins > dsDNA viruses > Epstein-Barr virus (Human herpesvirus 4)
Virus entry [br03220.html] > Viral entry protein - human receptor protein interactions

References
Kirschner AN et al. Structure of Epstein-Barr virus glycoprotein 42 suggests a mechanism for triggering receptor-activated virus entry. Structure 17:223-33 (2009) doi:10.1016/j.str.2008.12.010
